# POTE ankyrin domain family protein
KEGG ortholog K17299
Symbol: POTE

Functional classification:
- KEGG Orthology (KO) > Brite Hierarchies > Protein families: signaling and cellular processes > Exosome
- Exosome > Exosomal proteins > Exosomal proteins of colorectal cancer cells

Genes in model organisms:
- Homo sapiens (human): POTEB2, Un A26B3, POTEB, POTEH, POTED, POTEA, POTEC, POTEG, POTEE, POTEM, POTEI, POTEJ, POTEF
- Mus musculus (house mouse): Potefam1, Ankrd69, Ankrd68, Ankrd48
- Rattus norvegicus (rat): Potefam1l1, Ankrd48, Poted

References:
- Bera TK et al. POTE, a highly homologous gene family located on numerous chromosomes and expressed in prostate, ovary, testis, placenta, and prostate cancer. Proc Natl Acad Sci U S A 99:16975-80 (2002) doi:10.1073/pnas.262655399
